3-methyl-2-[(E)-[(3S,4R,5R)-3,4,5,6-tetrahydroxy-2-oxohexylidene]amino]butanoate (cpd45993) in ModelSEED biochemistry

formula C11H18NO7, charge -1, mass 276.266; SMILES CC(C)C(/N=C/C(=O)[C@@H](O)[C@H](O)[C@H](O)CO)C(=O)[O-]; InChIKey BIRBKBZDYSKRRD-GKSHNXTOSA-M

MetaCyc CPD-25247

Formed in:
- O2 + N-(1-deoxy-D-fructos-1-yl)-L-valine => H2O2 + H+ + 3-methyl-2-[(E)-[(3S,4R,5R)-3,4,5,6-tetrahydroxy-2-oxohexylidene]amino]butanoate (rxn57011)
- L-Valine + D-glucosone => H2O + H+ + 3-methyl-2-[(E)-[(3S,4R,5R)-3,4,5,6-tetrahydroxy-2-oxohexylidene]amino]butanoate (rxn58711)